Caption: The antibiotics disrupt bacterial nucleic acid synthesis and replication: (a) The catalytic cycle of DNA supercoiling induced by DNA gyrase and the mechanism of action of quinolones. The specific stages of the catalytic cycle reaction on the left are unclear, with the dashed black circles and the right inset illustrating the lethal model of quinolones. Quinolones stabilize the drug––enzyme––DNA complex between the DNA double strands, affecting replication and transcription, ultimately leading to slow bacterial death if the complex is not cleared. If the broken double strands are not repaired after removing the complex, it results in rapid bacterial death. The presence of quinolones also causes ROS accumulation, leading to rapid bacterial death. (b) Reduction and toxicity of metronidazole in bacteria. Depending on the number of electrons accepted by metronidazole, it can form a nitroimidazole radical anion ①, a nitrosoimidazole ②, and a hydroxylaminimidazole ③. This process can proceed in the sequence ①→③ or be achieved in a single catalytic step. It is hypothesized that certain enzymes can transfer 6e– to metronidazole to form the non–reactive aminoimidazole ④, leading to metronidazole resistance. In the presence of oxygen, ① can be oxidized back to the metronidazole precursor. Active intermediates ①–③ damage bacterial DNA. Molecular oxygen is shown in blue; the superoxide radical and electrons are shown in red. (c) The bacterial flavoproteins convert nitrofurans to the corresponding nitro compounds, causing damage to bacterial DNA/RNA. The red circle highlights the reduced nitroso intermediate produced by bacterial flavoproteins. (d) Rifamycins inhibit RNA synthesis by directly blocking the RNA extension pathway by binding to RNA polymerase (RNAP)
Paper: Antibiotic Mechanisms and Resistance: Molecular Insights and Therapeutic Strategies. Haodi Ma, et al. Antibiotics (Basel). 2026 Apr;15(4). PMC13113030, F4
Pathway figure: Antibiotics disrupt bacterial nucleic acid synthesis and replication: (a) The catalytic cycle of DNA supercoiling induced by DNA gyrase and the mechanism of action of quinolones
